Possible Homo sapiens genes, matched automatically to the figure's text: GDF15, VEGFA, SOS2, TRAF6, TBK1, BCL10, SMAD6, STAM, MAP3K3, CASP8, DUSP2, SMAD7, MAP3K1, MYC, BID, BCL2L1, CASP3, BCL2, CITED2, RUNX2, IRF7, GADD45B, BCL2L11

Caption: Signaling through the TGF-β family of receptors activate several pathways, including NF-κB, MAPK/ERK, p38, and JNK pathways. These pathways regulate phosphorylation of Smad proteins, which in turn regulate cell survival and apoptosis. Transcripts shown in red were up-regulated and stabilized following infection of L929 cells with reovirus isolates c87 and c8, transcripts shown in light orange were up-regulated and stabilized following infection with isolate c87 or c8, transcripts shown in dark green were stabilized (but not up-regulated) following infection with isolates c87 and c8, and transcripts shown in light green were stabilized (but not up-regulated) following infection with isolate c87 or c8. This figure was created using Ingenuity Pathway Analysis software starting with the canonical pathway related to TGF-β signaling (right side of the figure), which was combined with transcripts related to apoptosis (left side of the figure). GDF15, VEGFA, DUSP1/2, KLF5, and CITED2 transcripts were added manually based on their relevance to TGF-β or apoptosis signaling pathways.
Paper: Reovirus infection induces stabilization and up-regulation of cellular transcripts that encode regulators of TGF-β signaling. Liang Guo, et al. PLoS One. 2018;13(9):e0204622. PMC6160134, Fig 2
Pathway figure: TGFB signaling and apoptosis
